SynGO synapse annotation of Cyfip2
Organism: Mus musculus
Type: Gene Ontology causal activity model
Rationale: Detected in synaptoneurosomes preparation. Experimental description: Synaptosomes were isolated from mouse brain with an improved two-step purification (29). Publication 29 is Bagni et al 2000 J Neurosci which states: Three- to 4-week-old C57BL/6 mice.

Annotated activities:
1. activity of Cyfip2 [cell fractionation, immunodetection assay, qualitative western immunoblotting: PMID 11438699]
   occurs in: synapse (part of brain) [PMID 11438699]

Gene products: Cyfip2